Candidate Homo sapiens genes, from OCR of the figure and alias matching: LYST

Caption: Sample metabolic pathway of zearalenone []
Paper: Determination of zearalenone and its metabolites in endometrial cancer by coupled separation techniques. Renata Gadzała-Kopciuch, et al. Anal Bioanal Chem. 2011 Oct;401(7):2069-2078. PMC3175039, F1
Pathway figure: Sample metabolic pathway of zearalenone []
